Pentose phosphate pathway in Sorangium cellulosum (strain So ce56) (Polyangium cellulosum (strain So ce56))

Class: Carbohydrate degradation

Sub-pathway: D-glyceraldehyde 3-phosphate and beta-D-fructose 6-phosphate from D-ribose 5-phosphate and D-xylulose 5-phosphate (non-oxidative stage)
Step 2 of 3: Transaldolase, gene tal (sce0029), UniProt A9GI16, EC 2.2.1.2
  D-sedoheptulose 7-phosphate + D-glyceraldehyde 3-phosphate = D-erythrose 4-phosphate + beta-D-fructose 6-phosphate [RHEA:17053]
  Location: Cytoplasm
  Function: Transaldolase involved in the non-oxidative phase in the pentose phosphate pathway. Catalyzes the reversible conversion of sedoheptulose-7-phosphate and D-glyceraldehyde 3-phosphate into erythrose-4-phosphate and beta-D-fructose 6-phosphate. Transaldolase is important for the balance of metabolites in the pentose-phosphate pathway.
  Evidence for the pathway: by sequence model
